Ligand: L-Tryptophan
Organism: Mus musculus

Receptors in cell-cell communication lists:
1. Casr (Extracellular calcium-sensing receptor): listed by MEBOCOST; metabolite receptor
2. Gpr139 (Probable G protein-coupled receptor 139): listed by MEBOCOST; metabolite receptor
3. Gpr142 (G protein-coupled receptor 142): listed by MEBOCOST; metabolite receptor; PMID 27322810
4. Slc16a10 (Monocarboxylate transporter 10): listed by MEBOCOST; metabolite transporter
5. Slc36a4 (Neutral amino acid uniporter 4): listed by MEBOCOST; metabolite transporter